# fabp3, fatty acid binding protein 3, muscle and heart (Danio rerio)

Lipid-related gene in the LIPID MAPS Proteome Database (LMP011515). Gene ID 171478. UniProt Q8UVG7.

Synonyms: cb889; H-FABP; O-FABP; fabp11
GO function: lipid binding (IEA); transporter activity (IEA)
GO process: heart development (IMP); heart looping (IMP)
Domains: Calycin; Calycin-like; Cytosolic fatty-acid binding; Lipocalin/cytosolic fatty-acid binding domain